N-(2-ethylhexyl)-5-norbornene-2,3-dicarboxamide
Homo sapiens, Comparative Toxicogenomics Database, MeSH C004371

Interactions in context:
- N-(2-ethylhexyl)-5-norbornene-2,3-dicarboxamide inhibits the reaction [[6-fluorotestosterone co-treated with Norgestrel] binds to and results in increased activity of AR protein] (PMID 33049310)
- N-(2-ethylhexyl)-5-norbornene-2,3-dicarboxamide binds to and results in increased activity of ESR1 protein (PMID 33049310)
- N-(2-ethylhexyl)-5-norbornene-2,3-dicarboxamide binds to and results in increased activity of ESR2 protein (PMID 33049310)
- N-(2-ethylhexyl)-5-norbornene-2,3-dicarboxamide binds to and results in increased activity of NR1I2 protein (PMID 33049310)
- N-(2-ethylhexyl)-5-norbornene-2,3-dicarboxamide binds to and results in increased activity of PPARG protein (PMID 33049310)
- N-(2-ethylhexyl)-5-norbornene-2,3-dicarboxamide binds to and results in decreased activity of THRA protein (PMID 33049310)
